Type: protein
Organism: Homo sapiens

Curated causal relations that act on it:
NEDD4 (E3 ubiquitin-protein ligase NEDD4) destabilizes [this protein] by polyubiquitination.
  Evidence (PMID 24743017; Homo sapiens, HEK-293 cell): The E3 ligase NEDD4 regulates [this protein] degradation. many polyubiquitinylated species of [this protein] appeared as high molecular weight forms, suggesting that [this protein] is degraded by the proteasome, after polyubiquitin chain formation, in the presence of NEDD4-1.

Regulated entity: GUCD1
Identifier: Q96NT3
Protein name: Protein GUCD1